Pathway: trans-cinnamate biosynthesis
Organism: Phoma sp. (strain ATCC 20986 / MF5453)

Class: Phenylpropanoid metabolism

Sub-pathway: trans-cinnamate from L-phenylalanine
Step 1 of 1: Phenylalanine ammonia-lyase, gene M7, UniProt A0A3G1DJK5, EC 4.3.1.24
  L-phenylalanine = (E)-cinnamate + NH4(+) [RHEA:21384]
  Location: Cytoplasm
  Function: Phenylalanine ammonia-lyase; part of the gene cluster that mediates the biosynthesis of squalestatin S1 (SQS1, also known as zaragozic acid A), a heavily oxidized fungal polyketide that offers potent cholesterol lowering activity by targeting squalene synthase (SS) (PubMed:27056201). SQS1 is composed of a 2,8-dioxobicyclic[3.2.1]octane-3,4,5-tricarboxyclic acid core that is connected to two lipophilic polyketide arms (PubMed:27056201). These initial steps feature the priming of an unusual benzoic acid starter unit onto the highly reducing polyketide synthase pks2, followed by oxaloacetate extension and product release to generate a tricarboxylic acid containing product (By similarity). The phenylalanine ammonia lyase (PAL) M7 and the acyl-CoA ligase M9 are involved in transforming phenylalanine into benzoyl-CoA (By similarity). The citrate synthase-like protein R3 is involved in connecting the C-alpha-carbons of the hexaketide chain and oxaloacetate to afford the tricarboxylic acid unit (By similarity). The potential hydrolytic enzymes, M8 and M10, are in close proximity to pks2 and may participate in product release (By similarity). On the other side, the tetraketide arm is synthesized by a the squalestatin tetraketide synthase pks1 and enzymatically esterified to the core in the last biosynthetic step, by the acetyltransferase M4 (PubMed:11251290, PubMed:15489970, PubMed:28106181). The biosynthesis of the tetraketide must involve 3 rounds of chain extension (PubMed:11251290, PubMed:15489970, PubMed:28106181). After the first and second rounds methyl-transfer occurs, and in all rounds of extension the ketoreductase and dehydratase are active (PubMed:11251290, PubMed:15489970, PubMed:28106181). The enoyl reductase and C-MeT of pks1 are not active in the final round of extension (PubMed:11251290, PubMed:15489970, PubMed:28106181). The acetyltransferase M4 appears to have a broad substrate selectivity for its acyl CoA substrate, allowing the in vitro synthesis of novel squalestatins (Probable). The biosynthesis of SQS1 requires several oxidative steps likely performed by oxidoreductases M1, R1 and R2 (Probable). Finally, in support of the identification of the cluster as being responsible for SQS1 production, the cluster contains a gene encoding a putative squalene synthase (SS) R6, suggesting a likely mechanism for self-resistance (Probable).
  Evidence for the pathway: by sequence model
